SynGO synapse annotation of Rps10
Organism: Mus musculus
Type: Gene Ontology causal activity model
Rationale: 18/5/2018 Pim rule: NAS_CPLX_1 rationale: Ribosomes are present in the axonal compartment (Fig.1, RL22 used as marker protein using the RiboTag mouse line; electron and fluorescence microscopy) and protein translation is shown to occur in this compartment (PMID:27321671). RS10 is a generally accepted constituent of the ribosome. No functions of RS10 are known independent from the ribosomal complex. Inference to term "translation (GO:0006412)" occurs_in "presynapse (GO:0098793)" is trivial. C_ref CC: SynGO ID #1681 ("presynaptic ribosome") P_inf CC: SynGO ID #3204 P_inf CC additional: - Biesemann et al.(2014), PMID:24413018, TableS1, prep:synapse - Collins et al.(2006), PMID:16635246, consensus, prep:psd - Distler et al.(2014), PMID:25211037, Table S1, prep:synapse Complex membership: RS10 protein is a fixed member of the 40S ribosomal subunit complex. - Shown in crystal structure (PMID:28138070, see Fig.1, name: es10) - GO annotations to "structural constituent of ribosome (GO:0003735)" (ISO and IEA). Experimental description: "In-depth protein profiling of the postsynaptic density from mouse hippocampus using data-independent acquisition proteomics."
Gene products: Rps10

Annotated activities:
1. activity of Rps10 [PMID 25211037]
   part of: translation at presynapse [PMID 25211037]